Text mining of the figure suggests these Homo sapiens genes: XDH, MIR631, PRLR

Caption: Predicted regulation relationships between differentially expressed miRNAs and target genes based on KEGG pathway. 79 differentially expressed miRNAs, 12 target genes annotated in mammary gland development/lactation and 41 KEGG pathways were selected to construct the network, comprising 132 nodes and 170 edges. The square frame with red colour presents target genes, the pink circle presents miRNAs, the green rhombus presents KEGG pathway, the blue line presents a regulatory relationship between miRNAs and target genes, and the red line presents the target genes involves in the KEGG pathway.
Paper: Screening of miRNA profiles and construction of regulation networks in early and late lactation of dairy goat mammary glands. Zhibin Ji, et al. Sci Rep. 2017;7:11933. PMC5607250, F9
Pathway figure: Predicted regulation relationships between differentially expressed miRNAs and target genes based on KEGG pathway
